Organism: Homo sapiens

Regulation collected from pathway and interaction resources:
CDK1 (Cyclin-dependent kinase 1) activates [this gene product] [HPRD, PhosphoSite, SIGNOR, iPTMnet; PMID 10656688]
Signalling regulators without a cited paper, each inhibits [this gene product]: ANAPC1, ANAPC10, ANAPC11, ANAPC13, ANAPC2, ANAPC4, ANAPC5, ANAPC7, CDC16, CDC20, CDC23, CDC26, CDC27 [Wang]
AR (Androgen receptor) regulates transcription of [this gene product] [HTRIdb; PMID 20610535]
Phosphorylation at Ser165 by CDK1 [HPRD, PhosphoSite, SIGNOR; PMID 10656688]
Binding partners, no direction known: APP [HINT, InnateDB; PMID 21244100, 21832049]

Intercellular roles and location: intracellular

Target: PTTG2
Identifier: Q9NZH5
Protein name: Securin-2